Pathway figure: An integrated view of the biology of Halobacterium  NRC-1
Paper: Genome sequence of Halobacterium species NRC-1. Wailap Victor Ng, et al. Proc Natl Acad Sci U S A. 2000 Oct 24;97(22):12176-12181. PMC17314, F1
Text mining of the figure suggests these Homo sapiens genes: SRI, CAT, SRP54, SRP19, CD2

Caption: An integrated view of the biology of Halobacterium NRC-1. Aspects of energy production, nutrient uptake, membrane assembly, cation and anion transport, and signal transduction are depicted. ATP synthesis by chemiosmotic coupling of proton transport by the respiratory chain and by light-driven proton pumping by bacteriorhodopsin (BR) (purple oval) or chloride transport by halorhodopsin (HR) (blue oval) is shown. Below, the semiphosphorylated Entner–Doudoroff pathway is shown, and the presence of fatty acid oxidation and the citric acid cycle is indicated. Enzymes not yet identified are marked with asterisks. A variety of nutrient uptake systems (represented by yellow or brown structures) coded by the genome including glycerol 3-phosphate (UgpABCE) and ribose (RbsAC) ABC transporters, a lactate (LctP) transporter, formate-oxalate antiporter (OxiT), spermidine and putrescine uptake ABC transporter (PotABCD), and amino acid (PutP, Cat) and dipeptide (DppABCDF) transporters are shown. Other amino acid uptake systems, represented by a generic ABC transporter, are also likely to exist. Components of the protein translocation machinery (SecDEFY, SRP19, 54, SRα) (in black) are shown. Cation transporters (in green) shown are for K+ (TrkAH, and KdpABC), Na+ (NhaC), Cd2+ (ZntX and Cd efflux ATPase), Co2+ (CbiNOQ), Cu2+ (NosFY), Fe3+ (iron permease and HemUV), and Zn2+ (ZurMA). Anion transporters shown (in red) are for SO42− (CysAT), PO43− (PstABC and phosphate permease), Cl− (chloride channel), and arsenate (ArsABC). A complex system of photoreceptors and signal transduction components are shown, including two sensory receptors (SRI shown in blue and SRII shown in orange), 17 transducers (Htr I, II, III, IV, V, VI, VII, VIII, IX, X, XII, XIII, XIV, XV, XVI, XVII, and XVIII) responding to light (hυ), O2, or amino acids, as indicated. Transmission of the motility signal to the flagellar motor via CheAW and CheY is shown by arrows. Single examples of sensor kinases, membrane bound (white rhombus) or cytoplasmic, and response regulators are identified.
